A compound

Properties
* Formula: C41H48N2O8
* Exact mass: 696.3411
* Mol weight: 696.83

Classification
* Phytochemical compounds > Alkaloids > Alkaloids derived from tyrosine > Isoquinoline alkaloids

Name of this compound: Thalicarpine
KEGG compound C09655

Cross-references
* CAS: 5373-42-2
* PubChem: 11845
* ChEBI: 9509
* KNApSAcK: C00001920
* J-GLOBAL: J7.977D
